MetaCyc pathway class: Alkaloid Biosynthesis

ModelSEED biochemistry holds 487 reactions in this class.

Broader classes: Nitrogen-Containing Secondary Compound Biosynthesis; Secondary Metabolite Biosynthesis

Narrower classes: (S)-reticuline biosynthesis; Betalaine Alkaloid Biosynthesis; Caffeine Biosynthesis; Indole Alkaloid Biosynthesis; Isoquinoline and Benzylisoquinoline Alkaloid Biosynthesis; Purine Alkaloid Biosynthesis; Pyrrolidine, Piperidine and Pyridine Alkaloid Biosynthesis; Pyrrolizidine Alkaloid Biosynthesis; Quinoline Alkaloid Biosynthesis; Quinolizidine Alkaloid Biosynthesis; Terpenoid Alkaloid Biosynthesis; Tropane Alkaloid Biosynthesis

Pathways whose reactions all fall in this class (82):
- α-cyclopiazonate biosynthesis (4 reactions)
- α-cyclopiazonate detoxification (1 reactions)
- α-solanine/α-chaconine biosynthesis (9 reactions)
- γ-coniciene and coniine biosynthesis (8 reactions)
- (R)-canadine biosynthesis (2 reactions)
- (S)-reticuline biosynthesis I (13 reactions)
- (S)-reticuline biosynthesis II (8 reactions)
- 4'-methoxyviridicatin biosynthesis (4 reactions)
- 4-hydroxyphenylpyruvate biosynthesis (1 reactions)
- 5-N-acetylardeemin biosynthesis (3 reactions)
- acetylaszonalenin biosynthesis (3 reactions)
- acridone alkaloid biosynthesis (4 reactions)
- ajmaline and sarpagine biosynthesis (31 reactions)
- amaranthin biosynthesis (6 reactions)
- Amaryllidacea alkaloids biosynthesis (26 reactions)
- asperlicin E biosynthesis (3 reactions)
- berberine biosynthesis (5 reactions)
- beta-carboline biosynthesis (8 reactions)
- betacyanin biosynthesis (13 reactions)
- betacyanin biosynthesis (via dopamine) (6 reactions)
- betalamic acid biosynthesis (4 reactions)
- betaxanthin biosynthesis (3 reactions)
- betaxanthin biosynthesis (via dopamine) (2 reactions)
- betaxanthin biosynthesis (via dopaxanthin) (6 reactions)
- bisbenzylisoquinoline alkaloid biosynthesis (4 reactions)
- caffeine biosynthesis I (7 reactions)
- caffeine biosynthesis II (via paraxanthine) (7 reactions)
- calystegine biosynthesis (6 reactions)
- camptothecin biosynthesis (6 reactions)
- capsaicin biosynthesis (7 reactions)
- capsiconiate biosynthesis (5 reactions)
- chaetoglobosin A biosynthesis (9 reactions)
- chanoclavine I aldehyde biosynthesis (5 reactions)
- chelerythrine biosynthesis (11 reactions)
- cinchona alkaloids biosynthesis (7 reactions)
- cocaine biosynthesis (9 reactions)
- colchicine biosynthesis (8 reactions)
- dehydroscoulerine biosynthesis (3 reactions)
- emetine biosynthesis (8 reactions)
- ephedrine biosynthesis (10 reactions)
- ergotamine biosynthesis (11 reactions)
- fumigaclavine biosynthesis (8 reactions)
- fumiquinazoline D biosynthesis (5 reactions)
- fumitremorgin A biosynthesis (4 reactions)
- fumitremorgin C biosynthesis (7 reactions)
- gramine biosynthesis (3 reactions)
- hyoscyamine and scopolamine biosynthesis (9 reactions)
- L-lysine degradation I (1 reactions)
- L-tryptophan degradation VI (via tryptamine) (3 reactions)
- lampranthin biosynthesis (2 reactions)
- lupanine biosynthesis (5 reactions)
- magnoflorine biosynthesis (3 reactions)
- meleagrin biosynthesis (6 reactions)
- morphine biosynthesis (21 reactions)
- N-methyl-Δ1-pyrrolinium cation biosynthesis (3 reactions)
- neoxaline biosynthesis (2 reactions)
- nicotine biosynthesis (10 reactions)
- noscapine biosynthesis (13 reactions)
- notoamide C and D biosynthesis (3 reactions)
- palmatine biosynthesis (4 reactions)
- papaverine biosynthesis (10 reactions)
- peramine biosynthesis (1 reactions)
- piperine biosynthesis (2 reactions)
- ricinine degradation (1 reactions)
- roquefortine C biosynthesis (5 reactions)
- sanguinarine and macarpine biosynthesis (26 reactions)
- secologanin and strictosidine biosynthesis (21 reactions)
- senecionine N-oxide biosynthesis (1 reactions)
- stephacidin A biosynthesis (5 reactions)
- superpathway of betalain biosynthesis (39 reactions)
- superpathway of ergotamine biosynthesis (16 reactions)
- superpathway of fumitremorgin biosynthesis (11 reactions)
- superpathway of hyoscyamine and scopolamine biosynthesis (12 reactions)
- superpathway of nicotine biosynthesis (13 reactions)
- superpathway of roquefortine, meleagrin and neoxaline biosynthesis (13 reactions)
- terrequinone A biosynthesis (7 reactions)
- theobromine biosynthesis I (6 reactions)
- theobromine biosynthesis II (via xanthine) (3 reactions)
- trigonelline biosynthesis (1 reactions)
- tryptoquialanine biosynthesis (9 reactions)
- vindoline and vinblastine biosynthesis (19 reactions)
- viridicatin biosynthesis (4 reactions)